Reaction: H(+) + ADP + D-hamamelose 2'-phosphate = ATP + D-hamamelose
Mass and charge balanced.
Compounds:
- H(+) (MNXM1; mnx:PROTON), H, charge 1, SMILES [H+]
- ADP (MNXM40333; chebi:456216), C10H12N5O10P2, charge -3, SMILES NC1=NC=NC2=C1N=CN2[C@@H]1O[C@H](COP(=O)([O-])OP(=O)([O-])[O-])[C@@H](O)[C@H]1O
- D-hamamelose 2'-phosphate (MNXM736404; chebi:57828), C6H11O9P, charge -2, SMILES O=C[C@@](O)(COP(=O)([O-])[O-])[C@H](O)[C@H](O)CO
- ATP (MNXM3; chebi:30616), C10H12N5O13P3, charge -4, SMILES NC1=NC=NC2=C1N=CN2[C@@H]1O[C@H](COP(=O)([O-])OP(=O)([O-])OP(=O)([O-])[O-])[C@@H](O)[C@H]1O
- D-hamamelose (MNXM736145; chebi:18004), C6H12O6, charge 0, SMILES O=C[C@@](O)(CO)[C@H](O)[C@H](O)CO

The same reaction in each source database:
- Rhea: D-hamamelose + ATP = D-hamamelose 2'-phosphate + ADP + H(+)

Names: hamamelose kinase
EC numbers: 2.7.1.102 (hamamelose kinase)
Source identifiers: Rhea 22796
MetaNetX MNXR166237
